MNXR123960: reaction in the MetaNetX namespace

Reaction: an acetyl ester [side 1] = an acetyl ester [side 2]
Mass and charge balanced. Transport between compartments.
Compounds:
- an acetyl ester (MNXM729087; chebi:47622), C2H3O2*, charge 0, SMILES [*]OC(C)=O

The same reaction in each source database:
- MetaCyc TRANS-RXN-271: an acetylated acetyl acceptor [inside] => an acetylated acetyl acceptor [outside]
